A human signalling or metabolic network element (an asterisk marks a variant)

## Definition
F2 -- (F10a+F5a) -> F2a

## Steps
(1) F2 is converted or moved to F2a (Thrombin) by (F10a+F5a) (Coagulation factor Xa+Coagulation factor Va).

## Metabolites
* Coagulation factor Xa (C01065)
* Coagulation factor Va (C03780)
* Thrombin (C00752)

## Genes
* F2; coagulation factor II, thrombin (GeneID 2147)

The network described above: Common pathway of coagulation cascade, prothrombin activation
KEGG network element N01512, Homo sapiens
Type: Reference

## Network maps
* Coagulation cascade (nt06514)

## Pathways
* Complement and coagulation cascades (hsa04610)

## References
* Palta S et al. Overview of the coagulation system. Indian J Anaesth 58:515-23 (2014) doi:10.4103/0019-5049.144643
